Functional roles, each with the reactions it catalyses.

Carbonic anhydrase (EC 4.2.1.1)
  H+ + H2CO3 <=> H2O + CO2 (rxn00102)
GTP cyclohydrolase I (EC 3.5.4.16) type 1
  H2O + GTP => Formate + H+ + 7,8-Dihydroneopterin 3'-triphosphate (rxn00299)
  H2O + GTP <=> Formamidopyrimidine nucleoside triphosphate (rxn00302)
  2,5-Diamino-6-(5'-triphosphoryl-3',4'-trihydroxy-2'-oxopentyl)- amino-4-oxopyrimidine => H2O + 7,8-Dihydroneopterin 3'-triphosphate (rxn03174)
  H2O + Formamidopyrimidine nucleoside triphosphate <=> Formate + H+ + 2,5-Diaminopyrimidine nucleoside triphosphate (rxn03419)
  2,5-Diaminopyrimidine nucleoside triphosphate <=> 2,5-Diamino-6-(5'-triphosphoryl-3',4'-trihydroxy-2'-oxopentyl)- amino-4-oxopyrimidine (rxn03421)
GTP cyclohydrolase I (EC 3.5.4.16) type 2
  H2O + GTP => Formate + H+ + 7,8-Dihydroneopterin 3'-triphosphate (rxn00299)
  H2O + GTP <=> Formamidopyrimidine nucleoside triphosphate (rxn00302)
  2,5-Diamino-6-(5'-triphosphoryl-3',4'-trihydroxy-2'-oxopentyl)- amino-4-oxopyrimidine => H2O + 7,8-Dihydroneopterin 3'-triphosphate (rxn03174)
  H2O + Formamidopyrimidine nucleoside triphosphate <=> Formate + H+ + 2,5-Diaminopyrimidine nucleoside triphosphate (rxn03419)
  2,5-Diaminopyrimidine nucleoside triphosphate <=> 2,5-Diamino-6-(5'-triphosphoryl-3',4'-trihydroxy-2'-oxopentyl)- amino-4-oxopyrimidine (rxn03421)
6-pyruvoyl tetrahydrobiopterin synthase (EC 4.2.3.12)
  7,8-Dihydroneopterin 3'-triphosphate <=> Triphosphate + 6-Pyruvoyltetrahydropterin (rxn02986)
UDP-3-O-[3-hydroxymyristoyl] N-acetylglucosamine deacetylase (EC 3.5.1.108)
  H2O + UDP-3-O-(beta-hydroxymyristoyl)-N-acetylglucosamine <=> Acetate + UDP-3-O-(beta-hydroxymyristoyl)-D-glucosamine (rxn03146)
HoxN/HupN/NixA family nickel/cobalt transporter
  H2O [inside] + ATP [inside] + Ni2+ [outside] => ADP [inside] + Phosphate [inside] + H+ [inside] + Ni2+ [inside] (rxn05174)

Name of this SEED subsystem: CobW
Class: Experimental Subsystems